OptFlux repository model iAL1006: Arginine and proline metabolism
Organism: an organism that the file does not name
30 reactions and 27 genes.

1. L-arginine amidinohydrolase, EC 3.5.3.1
   H2O_H2O + L-arginine_C6H14N4O2 → L-ornithine_C5H12N2O2 + urea_CH4N2O  (cytosol)
   Genes: Pc13g09710

2. L-ornithine:2-oxo-acid aminotransferase, EC 2.6.1.13
   L-ornithine_C5H12N2O2 + 2-oxoglutarate_C5H6O5 → L-glutamate 5-semialdehyde_C5H9NO3 + L-glutamate_C5H9NO4  (cytosol)
   Genes: Pc18g03600

3. spontaneous conversion
   H2O_H2O + (S)-1-pyrroline-5-carboxylate_C5H7NO2 ⇌ L-glutamate 5-semialdehyde_C5H9NO3  (cytosol)

4. L-ornithine carboxy-lyase (putrescine-forming), EC 4.1.1.17
   L-ornithine_C5H12N2O2 → putrescine_C4H12N2 + CO2_CO2  (cytosol)
   Genes: Pc13g07510 or Pc21g18390

5. urea:carbon-dioxide ligase (ADP-forming), EC 6.3.4.6
   H2O_H2O + urea_CH4N2O + ATP_C10H16N5O13P3 + CO2_CO2 → phosphate_H3O4P + urea-1-carboxylate_C2H4N2O3 + ADP_C10H15N5O10P2  (cytosol)
   Genes: Pc20g09590

6. urea-1-carboxylate amidohydrolase, EC 3.5.1.54
   H2O_H2O + urea-1-carboxylate_C2H4N2O3 → 2 NH3_H3N + 2 CO2_CO2  (cytosol)
   Genes: Pc20g09590

7. S-adenosylmethioninamine:putrescine 3-aminopropyltransferase, EC 2.5.1.16
   putrescine_C4H12N2 + S-adenosylmethioninamine_C14H23N6O3S → 5'-S-methyl-5'-thioadenosine_C11H15N5O3S + spermidine_C7H19N3  (cytosol)
   Genes: Pc13g12400

8. spermidine:(acceptor) oxidoreductase, EC 1.5.99.6
   H2O_H2O + O2_O2 + spermidine_C7H19N3 → trimethylenediamine_C3H10N2 + 4-aminobutanal_C4H9NO + H2O2_H2O2  (cytosol)
   Genes: Pc21g14310

9. S-adenosylmethioninamine:spermidine 3-aminopropyltransferase, EC 2.5.1.22
   spermidine_C7H19N3 + S-adenosylmethioninamine_C14H23N6O3S → 5'-S-methyl-5'-thioadenosine_C11H15N5O3S + spermine_C10H26N4  (cytosol)
   Genes: Pc13g12400

10. 2-(Nomega-L-arginino)succinate arginine-lyase (fumarate-forming), EC 4.3.2.1
   L-arginine_C6H14N4O2 + fumarate_C4H4O4 ⇌ N-(L-arginino)succinate_C10H18N4O6  (cytosol)
   Genes: Pc20g06010

11. L-citrulline:L-aspartate ligase (AMP-forming), EC 6.3.4.5
   AMP_C10H14N5O7P + N-(L-arginino)succinate_C10H18N4O6 + diphosphate_H4O7P2 ⇌ L-aspartate_C4H7NO4 + ATP_C10H16N5O13P3 + L-citrulline_C6H13N3O3  (cytosol)
   Genes: Pc12g11190

12. gamma-glutamyl phosphate reductase, EC 1.2.1.41
   D-alpha-glutamyl phosphate_C5H10NO7P + NADPH_C21H30N7O17P3 → phosphate_H3O4P + L-glutamate 5-semialdehyde_C5H9NO3 + NADP(+)_C21H28N7O17P3  (cytosol)
   Genes: Pc13g05550

13. agmatine amidinohydrolase, EC 3.5.3.11
   H2O_H2O + agmatine_C5H14N4 → putrescine_C4H12N2 + urea_CH4N2O  (cytosol)
   Genes: Pc16g13170 or Pc22g09020

14. L-proline:NADP+ 5-oxidoreductase, EC 1.5.1.2
   (S)-1-pyrroline-5-carboxylate_C5H7NO2 + NADPH_C21H30N7O17P3 → NADP(+)_C21H28N7O17P3 + L-proline_C5H9NO2  (cytosol)
   Genes: (Pc12g13680 or Pc16g08760) or Pc22g23710

15. L-proline,2-oxoglutarate:oxygen oxidoreductase (4-hydroxylating), EC 1.14.11.2
   O2_O2 + 2-oxoglutarate_C5H6O5 + L-proline_C5H9NO2 → trans-4-hydroxy-L-proline_C5H9NO3 + succinate_C4H6O4 + CO2_CO2  (cytosol)
   Genes: Pc18g00410

16. proline racemase, EC 5.1.1.4
   L-proline_C5H9NO2 → D-proline_C5H9NO2  (cytosol)
   Genes: Pc13g02220

17. proline dehydrogenase, EC 1.5.99.8
   L-proline_C5H9NO2 + FAD_C27H33N9O15P2 → FADH2_C27H35N9O15P2 + (S)-1-pyrroline-5-carboxylate_C5H7NO2  (mitochondria)
   Genes: Pc12g08870

18. spontaneous conversion
   H2O_H2O + (S)-1-pyrroline-5-carboxylate_C5H7NO2 ⇌ L-glutamate 5-semialdehyde_C5H9NO3  (mitochondria)

19. delta-1-pyrroline-5-carboxylate dehydrogenase, EC 1.5.1.12
   NADP(+)_C21H28N7O17P3 + L-glutamate 5-semialdehyde_C5H9NO3 + H2O_H2O → NADPH_C21H30N7O17P3 + L-glutamate_C5H9NO4  (mitochondria)
   Genes: (Pc12g08900 or Pc13g01370) or Pc21g19920

20. N2-acetyl-L-ornithine:2-oxoglutarate aminotransferase, EC 2.6.1.11
   N-acetyl-L-glutamate 5-semialdehyde_C7H11NO4 + L-glutamate_C5H9NO4 → N2-acetyl-L-ornithine_C7H14N2O3 + 2-oxoglutarate_C5H6O5  (mitochondria)
   Genes: Pc20g14810

21. N2-acetyl-L-ornithine:L-glutamate N-acetyltransferase, EC 2.3.1.35
   N2-acetyl-L-ornithine_C7H14N2O3 + L-glutamate_C5H9NO4 → L-ornithine_C5H12N2O2 + N-acetyl-L-glutamate_C7H11NO5  (mitochondria)
   Genes: Pc22g15960

22. ATP:N-acetyl-L-glutamate 5-phosphotransferase, EC 2.7.2.8
   ATP_C10H16N5O13P3 + N-acetyl-L-glutamate_C7H11NO5 → ADP_C10H15N5O10P2 + N-acetyl-L-gamma-glutamyl phosphate_C7H12NO8P  (mitochondria)
   Genes: Pc22g23250

23. N-acetyl-gamma-glutamyl-phosphate reductase (EC 1.2.1.38) and acetylglutamate kinase (EC 2.7.2.8)
   N-acetyl-L-gamma-glutamyl phosphate_C7H12NO8P + NADPH_C21H30N7O17P3 → NADP(+)_C21H28N7O17P3 + phosphate_H3O4P + N-acetyl-L-glutamate 5-semialdehyde_C7H11NO4  (mitochondria)
   Genes: Pc22g23250

24. carbamoyl-phosphate:L-ornithine carbamoyltransferase, EC 2.1.3.3
   L-ornithine_C5H12N2O2 + carbamoyl phosphate_CH4NO5P → phosphate_H3O4P + L-citrulline_C6H13N3O3  (mitochondria)

25. acetyl-CoA:L-glutamate N-acetyltransferase, EC 2.3.1.1
   acetyl-CoA_C23H38N7O17P3S + L-glutamate_C5H9NO4 → coenzyme A_C21H36N7O16P3S + N-acetyl-L-glutamate_C7H11NO5  (mitochondria)
   Genes: Pc22g15960 or Pc15g00060

26. delta-1-pyrroline-5-carboxylate dehydrogenase, EC 1.5.1.12
   trans-4-hydroxy-L-proline_C5H9NO3 + NAD(+)_C21H27N7O14P2 → L-1-pyrroline-3-hydroxy-5-carboxylate_C5H7NO3 + NADH_C21H29N7O14P2  (mitochondria)
   Genes: (Pc12g08900 or Pc13g01370) or Pc21g19920

27. N2-acetyl-L-ornithine amidohydrolase, EC 3.5.1.16
   H2O_H2O + N2-acetyl-L-ornithine_C7H14N2O3 → L-ornithine_C5H12N2O2 + acetate_C2H4O2  (cytosol)
   Genes: Pc14g01770

28. S-adenosyl-L-methionine carboxy-lyase [(5-deoxy-5-adenosyl)(3-aminopropyl)methylsulfonium-forming], EC 4.1.1.50
   S-adenosyl-L-methionine_C15H22N6O5S → S-adenosylmethioninamine_C14H23N6O3S + CO2_CO2  (cytosol)
   Genes: Pc21g01250

29. pyrroline-5-carboxylate reductase, EC 1.5.1.2
   L-1-pyrroline-3-hydroxy-5-carboxylate_C5H7NO3 + NADPH_C21H30N7O17P3 → trans-4-hydroxy-L-proline_C5H9NO3 + NADP(+)_C21H28N7O17P3  (cytosol)
   Genes: (Pc12g13680 or Pc16g08760) or Pc22g23710

30. trans-4-hydroxy-L-proline:NAD+ 5-oxidoreductase, EC 1.5.1.2
   L-1-pyrroline-3-hydroxy-5-carboxylate_C5H7NO3 + NADH_C21H29N7O14P2 → trans-4-hydroxy-L-proline_C5H9NO3 + NAD(+)_C21H27N7O14P2  (cytosol)
   Genes: (Pc12g13680 or Pc16g08760) or Pc22g23710

Genes: Pc13g09710, Pc20g06010, Pc13g05550, Pc16g13170, Pc22g09020, Pc12g11190, Pc12g13680, Pc16g08760, Pc22g23710, Pc18g00410, Pc12g08870, Pc12g08900, Pc13g01370, Pc21g19920, Pc20g09590, Pc13g12400, Pc22g23250, Pc14g01770, Pc20g14810, Pc22g15960, Pc15g00060, Pc21g14310, Pc21g01250, Pc13g02220, Pc18g03600, Pc13g07510, Pc21g18390